Organism: Shewanella oneidensis MR-1
Source: RegPrecise 3
Regulator type: RNA regulatory element
Size: 3 genes in 1 operons
Method: comparative genomics reconstruction; positions are relative to the first gene's start codon

Regulated operons:
Operon thrA-thrB-thrC
  Element: GTAATTACTATTATT... at -153 (score 39.8)
  thrA (SO_3415): Aspartokinase (EC 2.7.2.4) / Homoserine dehydrogenase (EC 1.1.1.3)
  thrB (SO_3414): Homoserine kinase (EC 2.7.1.39)
  thrC (SO_3413): Threonine synthase (EC 4.2.3.1)

Regulon: Thr_leader regulon
Biological process: Threonine biosynthesis
Regulator family: RF00506
Regulog: Thr_leader - Shewanellaceae
